Kinetic measurements of one enzymatic reaction
Sorghum bicolor: cyanohydrin beta-glucosyltransferase (EC 2.4.1.85), UGT85B1 (Q9SBL1). Source: The in vitro substrate regiospecificity of recombinant UGT85B1, the cyanohydrin glucosyltransferase from Sorghum bicolor (PMID 12946413).
  forward direction; rate law Michaelis-Menten; recombinant; pH 7.5, 30 °C; Km(2-Hydroxy-3-methoxybenzyl alcohol) 0.00633 M, concentration(unknown compound) 0.0021 mg/ml, kcat/Km(2-Hydroxy-3-methoxybenzyl alcohol) 60 M^-1 s^-1, concentration(UDPglucose) 0.0002 M, concentration(2-Hydroxy-3-methoxybenzyl alcohol) 1e-06 to 5.5e-05 M, kcat 0.39 s^-1

Reaction: UDPglucose + 2-Hydroxy-3-methoxybenzyl alcohol <-> UDP + 2-Hydroxy-3-methoxyphenylmethyl beta-D-glucoside (SABIO-RK)
MetaNetX Reaction: MNXR144400